Pathway figure: , Hypothetical VOC production pathway originated from lipid peroxidation of membrane lipids
Paper: Hypoxia and lactate influence VOC production in A549 lung cancer cells. Takeshi Furuhashi, et al. Front Mol Biosci. 2023;10(3):1274298. PMC10552298, F1
Text mining of the figure suggests these Homo sapiens genes: LOX, LDHA, AIR

Caption: (A), Hypothetical VOC production pathway originated from lipid peroxidation of membrane lipids. Aldehyde is generated from PUFA by LOX, based on radical reaction. Aldehyde can be converted into alcohol by ADH; (B), Lactate shuttle between cancer cells under high glucose (glycolytic) and low glucose. Lactate can be secreted from cells under high glucose and consumed under low glucose; (C), VEM-1 (VOC Enrichment Machine), automated pumping machine connected to air compressor that drives pumping. Monotraps (RG and RSC18) were put into a 2.5 mL disposable syringe (TERMO, SS-02SZ) connected to a cylinder.
